Key signaling pathways involved in kidney fibrosis
Interrelation of Natural Polyphenol and Fibrosis in Diabetic Nephropathy. Ye Ma, et al. Molecules. 2025 Jan;30(1). PMC11722366, F2

Key signaling pathways involved in kidney fibrosis. (A) TGF-β/SMAD signaling pathway. TGF-β activates SMAD2/3 through binding to its receptors, promoting the expression of fibrosis-related genes. (B) mTORC1/p70S6K signaling pathway. mTORC1 activates p70S6K, which subsequently promotes protein synthesis and the production of fibrosis-related proteins. (C) JAK/STAT/SOCS signaling pathway. JAK kinases activate STAT proteins, promoting the transcription of fibrosis-related genes, while SOCS proteins regulate this pathway via negative feedback. (D) Wnt/β-catenin signaling pathway. Wnt signaling stabilizes β-catenin by inhibiting GSK-3β, ultimately promoting the expression of fibrosis-related genes. Arrows in the figure indicate activation or promotion, while markers with lines through them represent inhibition or blockage

Automatic matches of the figure's words to Homo sapiens gene names (unchecked): TNF, TGFBR3, TBR1, JAK2, SMAD7, SMAD4, STAT3, JAK1, TYK2, SMAD2, ILK
